Automatic matches of the figure's words to Homo sapiens gene names (unchecked): FAS, LPL, ACLY, HMGCR, LDLR, VLDLR

Caption: Lipid metabolism overview in normal and cancer cells. Cancer cells acquire diet-derived FA through LPL, CD36, FATPs, and FABPpm. Glucose is converted to acetyl-CoA by glycolysis and on to citrate through the TCA cycle in the mitochondria. The citrate is transported to the cytoplasm and converted back to acetyl-CoA by citrate lyase, which is used as the carbon source for the growing acyl chains. The pentose phosphate pathway from glycolysis generates NADPH. Cancer cells also develop effective de novo FAS machinery with an increase in the activity of key lipogenic enzymes. The surplus lipids (including excess FAs and cholesterol) in a cell exist in the form of neutral, inert biomolecules in the core of LDs. ATGL catalyzes the initial step of lipolysis, converting TGs to DGs; HSL is primarily responsible for the hydrolysis of DGs to MGs, and MAGL hydrolyzes MGs into FFA and glycerol. CPT1, as an outer mitochondrial membrane enzyme, translocates FA across the mitochondrial membranes and then the degradation of long-chain FAs occurs in the mitochondria. Cholesterol homeostasis involves the interplay between de novo synthesis (mevalonate pathway), uptake of dietary cholesterol, and removal of excess cholesterol from peripheral tissues. 27-HC is the metabolite substrate of cholesterol by CYP27A1 enzymes. SREBP-1 is activated through the PI3K/Akt/mTOR pathway and the Ras/Raf/MEK/ERK signaling pathway.
Paper: The Lipid Metabolic Landscape of Cancers and New Therapeutic Perspectives. Wenjun Wang, et al. Front Oncol. 2020;10:605154. PMC7753360, F1
Pathway figure: Lipid metabolism overview in normal and cancer cells
